7,8-dihydroneopterin triphosphate biosynthesis in Persephonella marina (strain DSM 14350 / EX-H1)

Class: Cofactor biosynthesis

Sub-pathway: 7,8-dihydroneopterin triphosphate from GTP
Step 1 of 1: GTP cyclohydrolase 1, gene folE (PERMA_0904), UniProt C0QPU5, EC 3.5.4.16
  GTP + H2O = 7,8-dihydroneopterin 3'-triphosphate + formate + H(+) [RHEA:17473]
  Evidence for the pathway: by sequence model
